Organism: Chelativorans sp. (strain BNC1)

Member: Acyl carrier protein, gene acpP (Meso_1767), UniProt Q11HG4
  Location: Cytoplasm
  Function: Carrier of the growing fatty acid chain in fatty acid biosynthesis.
  Evidence for the pathway: by sequence model
Member: 3-hydroxydecanoyl-[acyl-carrier-protein] dehydratase, gene fabA (Meso_3939), UniProt Q11BB9, EC 4.2.1.59, 5.3.3.14
  a (3R)-hydroxyacyl-[ACP] = a (2E)-enoyl-[ACP] + H2O [RHEA:13097]
  (3R)-hydroxydecanoyl-[ACP] = (2E)-decenoyl-[ACP] + H2O [RHEA:41860]
  (2E)-decenoyl-[ACP] = (3Z)-decenoyl-[ACP] [RHEA:23568]
  Location: Cytoplasm
  Evidence for the pathway: by sequence model
Member: Beta-ketoacyl-[acyl-carrier-protein] synthase III, gene fabH (Meso_1146), UniProt Q11J83, EC 2.3.1.180
  malonyl-[ACP] + acetyl-CoA + H(+) = 3-oxobutanoyl-[ACP] + CO2 + CoA [RHEA:12080]
  Location: Cytoplasm
  Function: Catalyzes the condensation reaction of fatty acid synthesis by the addition to an acyl acceptor of two carbons from malonyl-ACP. Catalyzes the first condensation reaction which initiates fatty acid synthesis and may therefore play a role in governing the total rate of fatty acid production. Possesses both acetoacetyl-ACP synthase and acetyl transacylase activities. Its substrate specificity determines the biosynthesis of branched-chain and/or straight-chain of fatty acids.
  Evidence for the pathway: by sequence model

Pathway: fatty acid biosynthesis (lipid metabolism) in Chelativorans sp. (strain BNC1).
